Phospholipid metabolism in Bacillus anthracis (strain CDC 684 / NRRL 3495)

Class: Lipid metabolism

Member: Phosphate acyltransferase, gene plsX (BAMEG_0640), UniProt C3L774, EC 2.3.1.274
  a fatty acyl-[ACP] + phosphate = an acyl phosphate + holo-[ACP] [RHEA:42292]
  Location: Cytoplasm
  Function: Catalyzes the reversible formation of acyl-phosphate (acyl-PO(4)) from acyl-[acyl-carrier-protein] (acyl-ACP). This enzyme utilizes acyl-ACP as fatty acyl donor, but not acyl-CoA.
  Evidence for the pathway: by sequence model
